Protoporphyrin-IX biosynthesis in Yersinia pestis bv. Antiqua (strain Nepal516)

Class: Porphyrin-containing compound metabolism

Sub-pathway: 5-aminolevulinate from L-glutamyl-tRNA(Glu)
Step 1 of 2: Glutamyl-tRNA reductase, gene hemA (YPN_1498), UniProt Q1CJK2, EC 1.2.1.70
  (S)-4-amino-5-oxopentanoate + tRNA(Glu) + NADP(+) = L-glutamyl-tRNA(Glu) + NADPH + H(+) [RHEA:12344]
  Evidence for the pathway: by sequence model
Step 2 of 2: Glutamate-1-semialdehyde 2,1-aminomutase, gene hemL (YPN_0701), UniProt Q1CLU7, EC 5.4.3.8
  (S)-4-amino-5-oxopentanoate = 5-aminolevulinate [RHEA:14265]
  Cofactors: pyridoxal 5'-phosphate
  Location: Cytoplasm
  Evidence for the pathway: by sequence model

Sub-pathway: coproporphyrinogen-III from 5-aminolevulinate
Step 2 of 4: Porphobilinogen deaminase, gene hemC (YPN_0114), UniProt Q1CNI3, EC 2.5.1.61
  4 porphobilinogen + H2O = hydroxymethylbilane + 4 NH4(+) [RHEA:13185]
  Cofactors: dipyrromethane
  Evidence for the pathway: by sequence model
Step 4 of 4: Uroporphyrinogen decarboxylase, gene hemE (YPN_0231), UniProt Q1CN66, EC 4.1.1.37
  uroporphyrinogen III + 4 H(+) = coproporphyrinogen III + 4 CO2 [RHEA:19865]
  Location: Cytoplasm
  Function: Catalyzes the decarboxylation of four acetate groups of uroporphyrinogen-III to yield coproporphyrinogen-III.
  Evidence for the pathway: by sequence model

Sub-pathway: protoporphyrinogen-IX from coproporphyrinogen-III (O2 route)
Step 1 of 1: Oxygen-dependent coproporphyrinogen-III oxidase, gene hemF (YPN_1353), UniProt Q1CJZ7, EC 1.3.3.3
  coproporphyrinogen III + O2 + 2 H(+) = protoporphyrinogen IX + 2 CO2 + 2 H2O [RHEA:18257]
  Cofactors: a divalent metal cation
  Location: Cytoplasm
  Function: Involved in the heme biosynthesis. Catalyzes the aerobic oxidative decarboxylation of propionate groups of rings A and B of coproporphyrinogen-III to yield the vinyl groups in protoporphyrinogen-IX.
  Evidence for the pathway: by sequence model
